Organism: Xylella fastidiosa (strain M12)

Member: Glycerol-3-phosphate dehydrogenase [NAD(P)+], gene gpsA (Xfasm12_1221), UniProt B0U2T8, EC 1.1.1.94
  dihydroxyacetone phosphate + NADH + H(+) => sn-glycerol 3-phosphate + NAD(+) [RHEA:11092]
  dihydroxyacetone phosphate + NADPH + H(+) => sn-glycerol 3-phosphate + NADP(+) [RHEA:11096]
  Location: Cytoplasm
  Evidence for the pathway: by sequence model

Pathway: glycerophospholipid metabolism (membrane lipid metabolism) in Xylella fastidiosa (strain M12).
